Curated chemical-gene interactions, Comparative Toxicogenomics Database
Organism: Homo sapiens

The compound results in decreased expression of protein:
- CDH2, CXCR4, ACKR3, FN1, MMP2, MMP9, SNAI1, SOD2, TWIST1, VIM (PMID 36707041)
- ACACA, FASN, SREBF1 (PMID 31610126)

The compound results in increased expression of mRNA:
- ALPL, BMP2, FGF7, HEY1, IGF1, LEF1, VCAN, VEGFA, WNT5A (PMID 31601058)

The compound results in increased expression of protein:
- FGF7, IGF1, VEGFA (PMID 31601058)
- CDH1, OCLN (PMID 36707041)

The compound results in increased phosphorylation of protein:
- AKT1, GSK3B (PMID 31601058)

Interactions in context:
- [the compound co-treated with pinoresinol] results in decreased expression of ACACA protein (PMID 31610126)
- [Hydrogen Peroxide co-treated with the compound] results in increased phosphorylation of AKT1 protein (PMID 30231594)
- the compound inhibits the reaction [Particulate Matter results in increased expression of CCL2 mRNA] (PMID 38203333)
- the compound inhibits the reaction [TNF protein results in increased expression of CCL2 mRNA] (PMID 38203333)
- the compound inhibits the reaction [CXCL12 protein results in decreased expression of CDH1 protein] (PMID 36707041)
- the compound results in decreased phosphorylation of and affects the localization of and affects the activity of CTNNB1 protein (PMID 31601058)
- the compound inhibits the reaction [CXCL12 protein results in decreased expression of OCLN protein] (PMID 36707041)
- the compound inhibits the reaction [CXCL12 protein results in increased expression of and results in increased activity of MMP2 protein] (PMID 36707041)
- the compound inhibits the reaction [CXCL12 protein results in increased expression of and results in increased activity of MMP9 protein] (PMID 36707041)
- the compound inhibits the reaction [CXCL12 protein results in increased expression of CXCR4 protein] (PMID 36707041)
- the compound inhibits the reaction [CXCL12 protein results in increased expression of CXCR7 protein] (PMID 36707041)
- the compound inhibits the reaction [CXCL12 protein results in increased expression of FN1 protein] (PMID 36707041)
- the compound inhibits the reaction [CXCL12 protein results in increased expression of SNAI1 protein] (PMID 36707041)
- the compound inhibits the reaction [CXCL12 protein results in increased expression of SOD2 protein] (PMID 36707041)
- the compound inhibits the reaction [CXCL12 protein results in increased expression of TWIST1 protein] (PMID 36707041)
- the compound inhibits the reaction [CXCL12 protein results in increased expression of VIM protein] (PMID 36707041)
- the compound inhibits the reaction [Particulate Matter results in increased expression of CXCL8 mRNA] (PMID 38203333)
- the compound inhibits the reaction [TNF protein results in increased expression of CXCL8 mRNA] (PMID 38203333)
- the compound inhibits the reaction [TNF protein results in increased expression of CXCL8 protein] (PMID 38203333)
- the compound inhibits the reaction [SOD2 protein results in increased expression of CXCR4 protein] (PMID 36707041)
- the compound inhibits the reaction [SOD2 protein results in increased expression of CXCR7 protein] (PMID 36707041)
- [the compound co-treated with pinoresinol] results in decreased expression of FASN protein (PMID 31610126)
- [Hydrogen Peroxide co-treated with the compound] results in increased expression of HMOX1 mRNA (PMID 30231594)
- the compound inhibits the reaction [TNF protein results in increased expression of IL1B mRNA] (PMID 38203333)
- the compound inhibits the reaction [Particulate Matter results in increased expression of IL6 mRNA] (PMID 38203333)
- the compound inhibits the reaction [TNF protein results in increased expression of IL6 mRNA] (PMID 38203333)
- the compound inhibits the reaction [TNF protein results in increased expression of IL6 protein] (PMID 38203333)
- the compound inhibits the reaction [SOD2 protein results in increased phosphorylation of JAK1 protein] (PMID 36707041)
- the compound inhibits the reaction [SOD2 protein results in increased phosphorylation of JAK2 protein] (PMID 36707041)
- 2-(4-morpholinyl)-8-phenyl-4H-1-benzopyran-4-one inhibits the reaction [the compound results in increased expression of LEF1 mRNA] (PMID 31601058)
- the compound inhibits the reaction [TNF protein results in increased phosphorylation of MAPK1 protein] (PMID 38203333)
- the compound inhibits the reaction [TNF protein results in increased phosphorylation of MAPK3 protein] (PMID 38203333)
- the compound inhibits the reaction [TNF protein results in increased phosphorylation of MAPK8 protein] (PMID 38203333)
- the compound inhibits the reaction [Hydrogen Peroxide results in increased expression of MMP1 mRNA] (PMID 30231594)
- the compound inhibits the reaction [Hydrogen Peroxide results in increased expression of MMP2 mRNA] (PMID 30231594)
- the compound inhibits the reaction [Hydrogen Peroxide results in increased expression of MMP3 mRNA] (PMID 30231594)
- the compound inhibits the reaction [Hydrogen Peroxide results in increased expression of MMP9 mRNA] (PMID 30231594)
- [Hydrogen Peroxide co-treated with the compound] results in increased expression of NFE2L2 protein (PMID 30231594)
- the compound results in increased ubiquitination of and results in increased degradation of and results in decreased expression of NR1H2 protein (PMID 31610126)
- the compound results in increased ubiquitination of and results in increased degradation of and results in decreased expression of NR1H3 protein (PMID 31610126)
- the compound inhibits the reaction [SOD2 protein results in increased expression of SOD2 protein] (PMID 36707041)
- the compound inhibits the reaction [SOD2 protein results in increased phosphorylation of STAT3 protein] (PMID 36707041)
- [the compound co-treated with pinoresinol] results in decreased expression of SREBF1 protein (PMID 31610126)
- 2-(4-morpholinyl)-8-phenyl-4H-1-benzopyran-4-one inhibits the reaction [the compound results in increased expression of WNT5A mRNA] (PMID 31601058)

Effects on cell and tissue processes:
- the compound inhibits the reaction [CXCL12 protein results in increased cell migration], in Colon, HCT116 Cells (PMID 36707041)
- the compound inhibits the reaction [CXCL12 protein results in increased cell migration], in Breast, MDA-MB-231 Cells (PMID 36707041)
- the compound inhibits the reaction [SOD2 protein results in increased cell migration], in Colon, HCT116 Cells (PMID 36707041)
- the compound inhibits the reaction [SOD2 protein results in increased cell migration], in Breast, MDA-MB-231 Cells (PMID 36707041)
- the compound results in decreased epithelial to mesenchymal transition, in Breast, MDA-MB-231 Cells (PMID 36707041)
- the compound results in decreased epithelial to mesenchymal transition, in Colon, HCT116 Cells (PMID 36707041)
- the compound results in increased positive regulation of cell population proliferation, in Hair Follicle (PMID 31601058)
- the compound results in increased tissue development, in Hair Follicle (PMID 31601058)

Compound: loliolide (MeSH C030425)
